Possible Homo sapiens genes, matched automatically to the figure's text: FBLN5, DUSP1, FHL2, HAS2, CYP1B1, LPAR1, MAPK1, ADM, MMP3, NAMPT, NOS3, STAT3, SERPINE1, PLAUR, PTGS2, INHBA, CD40, BRAF, AR, APLN, YWHAE, XPC, PTEN, CTNND1, PRKCH, NRG1, MAX
Possible Mus musculus genes, matched automatically to the figure's text: Fbln5, Dusp1, Fhl2, Has2, Cyp1b1, Lpar1, Mapk1, Adm, Mmp3, Nampt, Nos3, Stat3, Serpine1, Plaur, Ptgs2, Inhba, Cd40, Braf, Ar, Apln, Ywhae, Xpc, Pten, Ctnnd1, Prkch, Nrg1, Max

Caption: (A) and (B) Gene interacting networks generated using IPA showing the interacting genes and biological processes, cell migration (A) and synthesis of DNA (B).
Paper: Transcriptomic pathway analysis of urokinase receptor silenced breast cancer cells: a microarray study. Pavan B. Narayanaswamy, et al. Oncotarget. 2017 Nov 24;8(60):101572-101590. PMC5731897, F3
Pathway figure: Transcriptomic pathway analysis of urokinase receptor silenced breast cancer cells: a microarray study
